A KEGG ortholog group

Name of this ortholog: Alphanodavirus capsid protein alpha
KEGG ortholog K26802
Symbol: alpha
EC: 3.4.23.44
